Complex: ABAT homodimer
Species: Homo sapiens
Database: CORUM
Description: 4-aminobutyrate aminotransferase (ABAT) catalyzes the conversion of gamma-aminobutyrate and L-beta-aminoisobutyrate to succinate semialdehyde and methylmalonate semialdehyde, respectively.
Synonyms: GABA-T homodimer
Functions: gamma-aminobutyric acid metabolic process
Drugs: Using purified recombinant enzyme, it was shown that vigabatrin inhibits the activity of the ABAT complex (PMID: 10951220).
Cell line: in vitro
Purification: affinity chromatography technology
Reference: PMID 15528998

Subunits (1):
- ABAT (4-aminobutyrate aminotransferase): 4-aminobutyrate aminotransferase, mitochondrial
